# FOXH1
Organism: Homo sapiens
Identifier: O75593
Protein name: Forkhead box protein H1

Regulation collected from pathway and interaction resources:
Signalling regulators without a cited paper, each inhibits FOXH1: EP300 [Wang]
Binding partners, no direction known: ARID5A [HuRI, IntAct; PMID 32296183]; CD151 [Cui2007, Wang]; DRAP1 [HPRD, SPIKE; PMID 12471260, 16713569]; FOXG1 [Cui2007, HINT, HPRD, Lit-BM-17, NetPath, SPIKE, Wang; PMID 10938097, 20211142]; NCK1 [DOMINO, SPIKE; PMID 17474147]; NKX2-5 [HPRD, Wang; PMID 15363409]; PIK3R1 [DOMINO, SPIKE; PMID 17474147]; SMAD3 [Cui2007, HINT, HPRD, HuRI, IntAct, NetPath, SPIKE, Wang; PMID 15084259, 15750622, 21828274, 9858566, 32296183]; SMAD4 [HPRD, Lit-BM-17, NetPath, SPIKE, Wang; PMID 9288972, 12374795]; TGIF1 [NetPath, SPIKE; PMID 10199400]

Intercellular roles and location: intracellular, transmembrane
NetPath pathways: Transforming growth factor beta (TGF-beta) receptor
SignaLink pathways: TGF